Menaquinone-9
KEGG compound C21526

Properties
- Formula: C56H80O2
- Exact mass: 784.6158
- Mol weight: 785.23

Reactions
- Menaquinone-9 + Reduced acceptor <=> beta-Dihydromenaquinone-9 + Acceptor (R11654, EC 1.3.99.38)

Classification
- Lipids > PR  Prenol lipids > PR02 Quinones and hydroquinones > PR0201 Ubiquinones

Cross-references
- CAS: 523-39-7
- PubChem: 336445164
- ChEBI: 44147
- LIPIDMAPS: LMPR02010041
